 Serine decarboxylase/histidine decarboxylase (serine decarboxylase, SDC, UniProt Q9MA74)

Organism: Arabidopsis thaliana
EC: 4.1.1.-

Reactions catalysed:
L-Histidine => Histamine + Carbon dioxide

Function:
Serine decarboxylase is an enzyme found in the cytosol that catalyzes the biosynthesis of ethanolamine from serine. It is highly specific for L-serine and does not attack D-serine, L-phosphoserine, phosphatidylserine, L-histidine L-glutamate L-tyrosine or L-tryptophan. Decarboxylation of free serine is the major source of ethanolamine production in plants and ethanolamine metabolism is crucial for the synthesis of choline, phosphatidylethanolamine (PE) and phosphatidylcholine (PC), and thus for plant growth (Uniprot ID: Q9MA74). It requires pyridoxal 5'-phosphate as a cofactor.